Curated chemical-gene interactions, Comparative Toxicogenomics Database
Organism: Mus musculus

Interactions in context:
- the compound inhibits the reaction [cobaltous chloride results in increased expression of CTF1 protein] (PMID 16507596)
- the compound inhibits the reaction [Vitamin K 3 results in increased expression of CTF1 protein] (PMID 16507596)
- the compound inhibits the reaction [Diethylhexyl Phthalate results in increased expression of GATA3 protein] (PMID 19382104)

Compound: 6-(4-fluorophenyl)-2,3-dihydro-5-(4-pyridinyl)imidazo(2,1-b)thiazole (MeSH C052026)
